Cefotiam hexetil hydrochloride (JP18)
KEGG drug D01415
Also called: Pansporin-T (TN)

[Properties]
- Formula: C27H37N9O7S3. 2HCl
- Exact mass: 767.1512
- Mol weight: 768.76

[Efficacy]
- Antibacterial, Cell wall biosynthesis inhibitor

[Targets]
- penicillin binding protein

[Pathways of the targets]
- Peptidoglycan biosynthesis (ko00550)

[Class]
- Antibacterial
- DG01710  beta-Lactam antibiotic
- DG01714  Cephalosporin skeleton group
- DG01488  Cephem
- DG01775  Second-generation cephalosporin

[Classification]
- Anatomical Therapeutic Chemical (ATC) classification > J ANTIINFECTIVES FOR SYSTEMIC USE > J01 ANTIBACTERIALS FOR SYSTEMIC USE > J01D OTHER BETA-LACTAM ANTIBACTERIALS > J01DC Second-generation cephalosporins > J01DC07 Cefotiam
- Drug groups > Antibacterial > DG01710  beta-Lactam antibiotic > DG01714  Cephalosporin skeleton group > DG01488  Cephem > DG00563  Cefotiam
- Drug groups > Antibacterial > DG01775  Second-generation cephalosporin > DG00563  Cefotiam
- Antimicrobials > Antibacterials > Cell wall biosynthesis inhibitor, beta-lactam > Second-generation cephalosporin
- Drugs listed in the Japanese Pharmacopoeia > Chemicals
- Prodrugs [br08324.html]

[Comment]
- Active form of prodrug: Cefotiam
- ATC code: J01DC07
- Chemical structure group: DG00563
- Product (DG00563): D01819<JP>

[Cross-references]
- CAS: 95789-30-3
- PubChem: 7848478
- LigandBox: D01415
- NIKKAJI: J2.221.827A
